Data on one enzyme class from the literature (BRENDA)
Reaction: ATP + dihydrostreptomycin 6-phosphate = ADP + dihydrostreptomycin 3'alpha,6-bisphosphate

Walker, J.B.; Skorvaga, M. Phosphorylation of streptomycin and dihydrostreptomycin by Streptomyces. Enzymatic synthesis of different diphosphorylated derivatives (1973), J. Biol. Chem., 248, 2435-2440.
Organisms: Streptomyces bikiniensis
Natural substrates and products: ATP + dihydrostreptomycin 6-phosphate -> ADP + dihydrostreptomycin 3''alpha,6-bisphosphate
Substrates and products: not: streptomycin derivatives containing a 3'-alpha-aldehyde group

Walker, J.B.; Walker, M.S. ATP-:dihydrostreptomycin-6-P 3alpha-phosphotransferase (1975), Methods Enzymol., 43, 634-637.
Organisms: Streptomyces bikiniensis
Natural substrates and products: ATP + dihydrostreptomycin 6-phosphate -> ADP + dihydrostreptomycin 3''alpha,6-bisphosphate
Substrates and products: not: streptomycin 6-phosphate, UTP, GTP, CTP, streptomycin, dihydrostreptomycin, dihydrostreptomycin-3-phosphate, dihydrostreptobiosamine
Source tissue: mycelium (mature mycelias)
Temperature optimum: 35 °C (assay at)
Thermal stability: 2 °C (6 h, crude enzyme extract, little activity remains)
Stability: labile enzyme
Storage: 2°C, crude enzyme extract, 6 h, little activity remains; 4°C, 20fold diluted extract, 30% glycerol, overnight, significant activity retained; frozen, extract or in intact mycelial pads, months, stable

Enzyme: EC 2.7.1.88: dihydrostreptomycin-6-phosphate 3'alpha-kinase.
Class: Transferases > Transferring phosphorus-containing groups > Phosphotransferases with an alcohol group as acceptor
Synonyms: ATP:dihydrostreptomycin-6-P 3'alpha-phosphotransferase, dihydrostreptomycin 6-phosphate kinase (phosphorylating), kinase (phosphorylating), dihydrostreptomycin 6-phosphate
Walker 1973, Protein: ATCC 1062
Walker 1975, Protein: ATCC 1062